MMFT-6 (cpd47972) in ModelSEED biochemistry

formula C50H77NO33, charge 0, mass 1220.145; SMILES CO[C@H]1[C@H](O[C@H]2[C@H](O)[C@@H](O)[C@H](Oc3ccc(CC4NC(=O)C(=O)C4(C)C)cc3)O[C@@H]2CO)O[C@H](CO)[C@@H](O[C@@H]2O[C@H](CO)[C@@H](O[C@@H]3O[C@H](CO)[C@@H](O[C@@H]4O[C@H](CO)[C@@H](O[C@@H]5O[C@H](CO)[C@@H](O)[C@H](O)[C@H]5O)[C@H](O)[C@H]4O)[C@H](O)[C@H]3O)[C@H](O)[C@H]2O)[C@@H]1O; InChIKey DDCGXEQPUITBAJ-PDCFCPRRSA-N

Synonyms: [(beta-D-glucosyl)-(1->4)]4-(2-O-methyl-beta-D-glucosyl)-(1->4)-(beta-D-glucosyl)-O-mycofactocinone

MetaCyc CPD-22896

Formed in:
- UDP-glucose + MMFT-5 <=> UDP + H+ + MMFT-6 (rxn58678)
Consumed in:
- UDP-glucose + MMFT-6 <=> UDP + H+ + MMFT-7 (rxn59806)